Kinetic measurements of one enzymatic reaction
Pseudomonas aeruginosa: With NAD(+) or NADP(+) as acceptor (EC 1.5.1).
  forward direction; rate law Michaelis-Menten; recombinant; pH 10, 30 °C; kcat 4.533 ± 0.8833 s^-1, concentration(trans-L-3-Hydroxyproline) 0 to 0.01 M, concentration(NADP+) 0.0015 M, Km(trans-L-3-Hydroxyproline) 0.132 ± 0.026 M, kcat/Km(trans-L-3-Hydroxyproline) 34.5 ± 0.1667 M^-1 s^-1

Reaction: NADP+ + trans-L-3-Hydroxyproline <-> Unknown + H+ + NADPH (SABIO-RK)
MetaNetX Reaction: MNXR172193